EC 4.2.1.108: ectoine synthase

Reaction catalysed:
- (2S)-4-acetamido-2-aminobutanoate = L-ectoine + H2O
Other names: L-ectoine synthase; N-acetyldiaminobutanoate dehydratase; N-acetyldiaminobutyrate dehydratase
Comments:
- Ectoine is an osmoprotectant that is found in halophilic eubacteria.
- This enzyme is part of the ectoine biosynthesis pathway and only acts in the direction of ectoine formation. cf. EC 3.5.4.44.
Class: Lyases (EC 4.-.-.-) > Carbon-oxygen lyases (EC 4.2.-.-) > Hydro-lyases (EC 4.2.1.-)
Rhea reactions: (2S)-4-acetamido-2-aminobutanoate = L-ectoine + H2O (RHEA:17281)
Pathways recorded on its proteins:
- Amine and polyamine biosynthesis; ectoine biosynthesis; L-ectoine from L-aspartate 4-semialdehyde (48)

Swiss-Prot proteins (48 in 48 organisms):
- Aliivibrio fischeri (strain ATCC 700601 / ES114) (Vibrio fischeri): ectC (Q5DYF2)
- Aliivibrio fischeri (strain MJ11) (Vibrio fischeri): ectC (B5EVR2)
- Alkalilimnicola ehrlichii (strain ATCC BAA-1101 / DSM 17681 / MLHE-1): ectC (Q0A9E8)
- Bordetella avium (strain 197N): ectC (Q2KY19)
- Bordetella bronchiseptica (strain ATCC BAA-588 / NCTC 13252 / RB50) (Alcaligenes bronchisepticus): ectC (Q7WHI9)
- Bordetella parapertussis (strain 12822 / ATCC BAA-587 / NCTC 13253): ectC (Q7W978)
- Bordetella petrii (strain ATCC BAA-461 / DSM 12804 / CCUG 43448 / CIP 107267 / Se-1111R): ectC (A9IJZ8)
- Bradyrhizobium diazoefficiens (strain JCM 10833 / BCRC 13528 / IAM 13628 / NBRC 14792 / USDA 110): ectC (Q89TD1)
- Chromohalobacter israelensis (strain ATCC BAA-138 / DSM 3043 / CIP 106854 / NCIMB 13768 / 1H11) (Chromohalobacter salexigens): ectC (Q9ZEU6)
- Desulfatibacillum aliphaticivorans: ectC (B8F9C9)
- Desulfosudis oleivorans (strain DSM 6200 / JCM 39069 / Hxd3) (Desulfococcus oleovorans): ectC (A8ZWG2)
- Hahella chejuensis (strain KCTC 2396): ectC (Q2SLV8)
- Halalkalibacterium halodurans (strain ATCC BAA-125 / DSM 18197 / FERM 7344 / JCM 9153 / C-125) (Bacillus halodurans): ectC (Q9KED5)
- Halomonas elongata (strain ATCC 33173 / DSM 2581 / NBRC 15536 / NCIMB 2198 / 1H9): ectC (O52251)
- Hyphomonas neptunium (strain ATCC 15444): ectC (Q0C1P4)
- Marinococcus halophilus: ectC (O06061)
- Marinomonas sp. (strain MWYL1): ectC (A6VUG0)
- Mycobacterium sp. (strain KMS): ectC (A1UKU2)
- Mycobacterium sp. (strain MCS): ectC (Q1B487)
- Mycobacteroides abscessus (strain ATCC 19977 / DSM 44196 / CCUG 20993 / CIP 104536 / JCM 13569 / NCTC 13031 / TMC 1543 / L948) (Mycobacterium abscessus): ectC (B1MAS5)
- Mycolicibacterium gilvum (strain PYR-GCK) (Mycobacterium gilvum (strain PYR-GCK)): ectC (A4TEW9)
- Mycolicibacterium vanbaalenii (strain DSM 7251 / JCM 13017 / BCRC 16820 / KCTC 9966 / NRRL B-24157 / PYR-1) (Mycobacterium vanbaalenii): ectC (A1TFU3)
- Nitrosococcus oceani (strain ATCC 19707 / BCRC 17464 / JCM 30415 / NCIMB 11848 / C-107): ectC (Q3JCB0)
- Nocardia farcinica (strain IFM 10152): ectC (Q5YW76)
- Oceanobacillus iheyensis (strain DSM 14371 / CIP 107618 / JCM 11309 / KCTC 3954 / HTE831): ectC (Q8ESU7)
- Phenylobacterium zucineum (strain HLK1): ectC (B4R981)
- Rhodococcus erythropolis (strain PR4 / NBRC 100887): ectC (C1A1L0)
- Rhodococcus jostii (strain RHA1): ectC (Q0SH55)
- Rhodococcus opacus (strain B4): ectC (C1AVJ6)
- Saccharophagus degradans (strain 2-40 / ATCC 43961 / DSM 17024): ectC (Q21LH6)
- Saccharopolyspora erythraea (strain ATCC 11635 / DSM 40517 / JCM 4748 / NBRC 13426 / NCIMB 8594 / NRRL 2338): ectC (A4F710)
- Shouchella clausii (strain KSM-K16) (Alkalihalobacillus clausii): ectC (Q5WL77)
- Sphingopyxis alaskensis (strain DSM 13593 / LMG 18877 / RB2256) (Sphingomonas alaskensis): ectC (Q1GNW6)
- Sporosarcina pasteurii (Bacillus pasteurii): ectC (Q9AP33)
- Streptomyces anulatus (Streptomyces chrysomallus): ectC (Q6QUY8)
- Streptomyces avermitilis (strain ATCC 31267 / DSM 46492 / JCM 5070 / NBRC 14893 / NCIMB 12804 / NRRL 8165 / MA-4680): ectC (Q829L5)
- Streptomyces coelicolor (strain ATCC BAA-471 / A3(2) / M145): ectC (Q93RW0)
- Streptomyces griseus subsp. griseus (strain JCM 4626 / CBS 651.72 / NBRC 13350 / KCC S-0626 / ISP 5235): ectC (B1W1R5)
- Teredinibacter turnerae (strain ATCC 39867 / T7901): ectC (C5BQN7)
- Thermobifida fusca (strain YX): ectC (Q47T77)
- Vibrio atlanticus (strain LGP32) (Vibrio splendidus (strain Mel32)): ectC (B7VQ39)
- Vibrio campbellii (strain ATCC BAA-1116): ectC (A7MVY7)
- Vibrio cholerae serotype O1 (strain ATCC 39315 / El Tor Inaba N16961): ectC (Q9KLC3)
- Vibrio cholerae serotype O1 (strain ATCC 39541 / Classical Ogawa 395 / O395): ectC (A5F0H9)
- Vibrio cholerae serotype O1 (strain M66-2): ectC (C3LW87)
- Vibrio parahaemolyticus serotype O3:K6 (strain RIMD 2210633): ectC (Q87NZ8)
- Virgibacillus pantothenticus: ectC (Q6PR31)
- Wolinella succinogenes (strain ATCC 29543 / DSM 1740 / CCUG 13145 / JCM 31913 / LMG 7466 / NCTC 11488 / FDC 602W) (Vibrio succinogenes): ectC (Q7MS24)
